SKIC2 (Homo sapiens): relations recorded in Comparative Toxicogenomics Database
Gene-to-gene relations here were derived automatically, often by joining two papers through a shared chemical. They need not mean that one gene acts on the other.

SKIC2 has its expression controlled by INS [PMID 28628672].
SKIC2 is affected by 2,2',4,4'-Tetrabromodiphenyl ether [PMID 31675489]; 3-isobutyl-1-methyl-7H-xanthine [PMID 28628672]; 4,4'-sulfonyldiphenol [PMID 34186270]; Arsenic [PMID 25304211]; Bisphenol B [PMID 34186270]; FR900359 [PMID 37730182]; acrylamide [PMID 32763439]; benzene [PMID 16188086]; bisphenol A [PMID 25181051, 33670352, 34186270]; bisphenol F [PMID 28628672]; caffeine [PMID 35688186]; coumarin [PMID 35688186]; cyclosporin A [PMID 25562108]; dexamethasone [PMID 28628672]; indometacin [PMID 28628672]; nickel sulfate [PMID 22714537]; ozone [PMID 35430440]; ribonucleotide; temozolomide [PMID 31758290].